Relations of Homo sapiens FAM50A in Comparative Toxicogenomics Database, through Pathway Commons

FAM50A is affected by 2,3,7,8-tetrachlorodibenzodioxine [PMID 16083274]; 2-palmitoylglycerol [PMID 37199045]; N(alpha)-methyl-L-tryptophan [PMID 31054353]; Selenium [PMID 19244175]; benzo[a]pyrene [PMID 20106945, 21632981, 22228805, 22316170, 27901495]; bisphenol A [PMID 21786754, 30903817]; cyclosporin A [PMID 20106945, 21632981, 25562108]; doxorubicin [PMID 29803840]; ethyl methanesulfonate [PMID 23649840]; formaldehyde [PMID 23649840]; hydralazine [PMID 17183730]; ivermectin [PMID 32959892]; methyl methanesulfonate [PMID 23649840, 26011545]; paracetamol [PMID 22230336, 33387578]; potassium chromate [PMID 22714537]; quercetin [PMID 21632981]; quercitrin [PMID 25193878]; ribonucleotide; sunitinib [PMID 31533062]; valproic acid [PMID 17183730, 28001369, 29154799].